Organism: Homo sapiens
Assembly: Heteroundecamer

Components:
UniProt M14387, 1 copy
SNRNP70 (U1 small nuclear ribonucleoprotein 70 kDa, UniProt P08621), 1 copy
SNRPA (U1 small nuclear ribonucleoprotein A, UniProt P09012), 1 copy
SNRPC (U1 small nuclear ribonucleoprotein C, UniProt P09234), 1 copy
SNRPB (Small nuclear ribonucleoprotein-associated proteins B and B', UniProt P14678), 1 copy
SNRPE (Small nuclear ribonucleoprotein E, UniProt P62304), 1 copy
SNRPF (Small nuclear ribonucleoprotein F, UniProt P62306), 1 copy
SNRPG (Small nuclear ribonucleoprotein G, UniProt P62308), 1 copy
SNRPD1 (Small nuclear ribonucleoprotein Sm D1, UniProt P62314), 1 copy
SNRPD2 (Small nuclear ribonucleoprotein Sm D2, UniProt P62316), 1 copy
SNRPD3 (Small nuclear ribonucleoprotein Sm D3, UniProt P62318), 1 copy

Reactome: R-HSA-71917
PDB structures: 3cw1, 3pgw
Evidence: biological system reconstruction evidence based on inference from background scientific knowledge used in manual assertion (ECO:0005547)
References: PMID 30765414, PMID 21113136, PMID 33677607

Complex: U1 small nuclear ribonucleoprotein complex
Complex Portal accession: CPX-2392
Also called: U1 snRNP complex

Recognizes the 5' splice site within precursor messenger RNAs and initiates the assembly of the spliceosome. U1 snRNP interacts with the pre-mRNA, via base-pairing between the 5' end of U1 snRNA and the 5' splice site in pre-mRNA. The spliceosome is a highly dynamic structure, assembled by sequential binding and release of the small nuclear RNAs and protein factors which removes intronic sequence from pre-mRNA.

Properties: U1 snRNA forms four stem-loops (1-4) and adopts a trefoil fold on which the heptameric Sm core assembles between stem loops 3 and 4. The stem loops 1 and 2 are specifically recognized by SNRNP70 and SNRPA N-terminal RNA Recognition Motifs (RRM), respectively. The N-terminal region of SNRNP70 wraps around the Sm ring and enhances the binding of SNRPC. The RNA duplex formed upon 5'-single-strand recognition is further stabilized by the SNRPC zinc finger that binds the minor groove of the intermolecular RNA helix at the exon-intron junction.

Gene Ontology: U1 snRNP (GO:0005685); nucleus (GO:0005634); U1 snRNA binding (GO:0030619); mRNA splicing, via spliceosome (GO:0000398); spliceosomal complex (GO:0005681)